Lats1 (large tumor suppressor)
Mus musculus, PhosphoSitePlus regulatory sites

Protein type: EC 2.7.11.1; KINASE; Kinase, protein; Protein kinase, AGC; Protein kinase, Ser/Thr (non-receptor); Tumor suppressor
UniProt: Q8BYR2

Modified sites with a known effect (4):
- Y200 phosphorylation: SLGENVVyRSESPNS | function: phosphorylation; enzymatic activity, induced | process: cell growth, inhibited; transcription, induced; signaling pathway regulation | PMID 35394840
- Y277 phosphorylation: PSSQTKRySGNMEYV | function: phosphorylation; enzymatic activity, induced | process: cell growth, inhibited; transcription, induced; signaling pathway regulation | PMID 35394840
- S908 phosphorylation: HQRCLAHsLVGTPNY | domain Pkinase | function: intracellular localization; phosphorylation; enzymatic activity, induced | process: cell growth, inhibited; transcription, induced; signaling pathway regulation | PMID 35394840
- T1078 phosphorylation: EHAFYEFtFRRFFDD | process: carcinogenesis, inhibited; cell growth, inhibited; apoptosis, induced; cell motility, inhibited; transcription, inhibited | PMID 35697803
